Relations of Homo sapiens GAD1 in Recon X, through Pathway Commons
These relations were computed from reaction records, so a cited paper may support only one of the underlying steps.

GAD1 catalyses a step that follows the step catalysed by ACY3 [PMID 8252036]; ASNS [PMID 1924293, 2564390, 2886907, 8088791, 10673368, 14691540 and 2 more]; BCAT1 [PMID 1924293, 6933702, 8088791, 9165094, 10673368, 14691540 and 3 more]; CAD [PMID 19472, 1924293, 2565865, 4684686, 8088791, 8619816 and 4 more]; CDO1 [PMID 14514920]; CTPS2 [PMID 1924293, 8088791, 10673368, 10899599, 14691540, 16179339 and 3 more]; FTCD [PMID 1924293, 7901203, 8088791, 10673368, 10773664, 12815595 and 3 more]; GFPT1 [PMID 1460020, 1924293, 8088791, 10198162, 10673368, 11842094 and 4 more]; GFPT2 [PMID 1460020, 1924293, 8088791, 10198162, 10673368, 11842094 and 4 more]; GMPS [PMID 1924293, 7706277, 8088791, 8089153, 10673368, 14691540 and 3 more]; GOT1 [PMID 1924293, 2225456, 2241899, 3346220, 6930651, 7113743 and 9 more]; GPT [PMID 1924293, 1931970, 8088791, 10673368, 11863375]; GPT2 [PMID 1924293, 8088791, 10673368, 11863375]; HACD1 [PMID 1924293, 8088791, 8602861, 8661012, 10395894, 10721716 and 1 more]; HACD2 [PMID 1924293, 8088791, 8602861, 8661012, 10395894, 10721716 and 1 more]; HIBCH [PMID 1924293, 1968061, 8088791]; KYAT1 [PMID 1924293, 8088791, 8908429, 10559215, 10673368, 10756023 and 3 more]; NADSYN1 [PMID 1924293, 8088791, 10673368, 12547821, 14691540, 16759710 and 1 more]; NME1 [PMID 1924293, 1968061, 3511062, 8088791]; NME1-NME2 [PMID 1924293, 1968061, 3511062, 8088791]; NME2 [PMID 1924293, 1968061, 3511062, 8088791]; NME3 [PMID 1924293, 1968061, 3511062, 8088791]; NME4 [PMID 1924293, 1968061, 3511062, 8088791]; NME5 [PMID 1924293, 1968061, 3511062, 8088791]; NME6 [PMID 1924293, 1968061, 3511062, 8088791].
GAD1 catalyses a step that follows the step catalysed by NME7 [PMID 1924293, 1968061, 3511062, 8088791]; OPLAH [PMID 1924293, 8088791, 9516961, 9751079, 10673368, 14691540 and 3 more]; PAICS; PKLR [PMID 1924293, 1968061, 3511062, 8088791]; PKM [PMID 1924293, 1968061, 3511062, 8088791]; PPAT [PMID 762062, 1924293, 4348202, 4726295, 8088791, 8106516 and 7 more]; SLC1A1 [PMID 1924293, 7914198, 8088791, 10673368, 11242046, 14530974 and 5 more]; SLC1A2 [PMID 1924293, 7521911, 8088791, 10673368, 11242046, 14530974 and 6 more]; SLC1A4 [PMID 1924293, 8088791, 11824937, 14502423]; SLC1A6 [PMID 1924293, 8088791, 10673368, 11242046, 14530974, 14691540 and 4 more]; SLC1A7 [PMID 1924293, 8088791, 11242046, 14530974, 14691540, 16116111 and 3 more]; SLC25A12 [PMID 1924293, 8088791, 14598172]; SLC25A13 [PMID 1924293, 8088791, 14598172]; SLC25A18 [PMID 1924293, 8088791, 14598172]; SLC25A20 [PMID 1924293, 8088791, 10823827]; SLC25A22 [PMID 1924293, 8088791, 14598172].
GAD1 catalyses a step that precedes the step catalysed by ACP2 [PMID 3741411, 6884990, 10884298, 12239217, 12543708, 15026425]; ACP3 [PMID 3741411, 6884990, 10884298, 12239217, 12543708, 15026425]; ACP5 [PMID 3741411, 6884990, 10884298, 12239217, 12543708, 15026425]; ACP6 [PMID 3741411, 6884990, 10884298, 12239217, 12543708, 15026425]; ALPG [PMID 3741411, 6884990, 10884298, 12239217, 12543708, 15026425]; ALPI [PMID 3741411, 6884990, 10884298, 12239217, 12543708, 15026425]; ALPL [PMID 3741411, 6884990, 10884298, 12239217, 12543708, 15026425]; ALPP [PMID 3741411, 6884990, 10884298, 12239217, 12543708, 15026425]; BAAT [PMID 10884298, 11980911]; FAM227B [PMID 448355, 487087]; GALK1 [PMID 448355, 487087]; HMGCR [PMID 3657558, 17153586, 17581819]; SLC32A1 [PMID 1924293, 8088791, 10673368, 12750892, 14691540, 15383652 and 2 more]; SLC36A1 [PMID 1924293, 8088791, 11390972, 11959859]; SLC6A1 [PMID 1924293, 2387399, 7874447, 8088791, 10973981, 11017172 and 4 more]; SLC6A11 [PMID 1924293, 2387399, 7874447, 8088791, 10973981, 11017172 and 4 more]; SLC6A12 [PMID 1924293, 8088791, 12719981]; SLC6A13 [PMID 1924293, 2387399, 7874447, 8088791, 10973981, 11017172 and 4 more]; SLC6A6 [PMID 8010975, 12719981].
GAD1 controls consumption of 3-sulfino-L-alanine(1-); L-aspartate(1-); L-cysteate(1-); L-glutamate(1-) [PMID 1924293, 8088791, 10673368, 14691540, 16759710, 17767149].
GAD1 controls production of 4-Aminobutanoate [PMID 1924293, 8088791]; beta-alanine; hypotaurine; taurine.